UBE2E2 (Homo sapiens): relations recorded in Comparative Toxicogenomics Database
This database curates links between chemicals and genes. Its gene-to-gene pairs are inferred by rule, often only because both genes are linked to the same chemical, so the cited papers may not show a direct effect.

UBE2E2 changes the state of AHR [PMID 18180859, 27281273, 29724254, 32376357]; AR [PMID 12970580, 24555532, 27281273]; AREG [PMID 22820758, 23159501, 23548138, 27281273]; ATF6 [PMID 19675143, 20554909, 27281273]; BAK1 [PMID 27281273, 28189646]; BCL2L1 [PMID 27281273, 28189646]; BID [PMID 12576300, 17265450, 27281273]; CASP1 [PMID 27281273, 28814068, 30878009, 31313453, 31836503, 33159583 and 2 more]; CASP3 [PMID 16946128, 20554909, 26472149, 26867688, 27187980, 27281273 and 10 more]; CASP9 [PMID 19675143, 26867688, 27281273, 32985769, 34718062]; CCL2 [PMID 10359894, 10919993, 17618502, 20026096, 20801209, 21652769 and 4 more]; CCL5 [PMID 10359894, 10919993, 27281273, 32487172]; CDKN2A [PMID 27281273, 31551408]; CRP [PMID 19675143, 27281273]; CSF2 [PMID 10051702, 10645887, 11694458, 17618502, 19460412, 20801209 and 6 more]; CSF3 [PMID 20026096, 27281273]; CXCL1 [PMID 23638009, 25219656, 27281273, 27377055, 28555929, 31822346]; CXCL8 [PMID 10051702, 10359894, 10919993, 15744755, 17450221, 17618502 and 30 more]; CYP1A1 [PMID 18180859, 27281273, 29724254, 32376357]; DNMT1 [PMID 27281273, 31551408]; DNMT3B [PMID 27281273, 31551408]; EP300 [PMID 17395887, 27281273]; EREG [PMID 27281273, 29703138]; ESR1 [PMID 15253042, 27281273]; EZH2 [PMID 27281273, 31551408].
UBE2E2 changes the state of FGF2 [PMID 27281273, 31026735]; HSPA1A [PMID 19675143, 27281273]; IFNG [PMID 19159656, 27281273, 28253935, 29202419, 32620109]; IL10 [PMID 17618502, 23638009, 26588473, 27281273, 32620109]; IL13 [PMID 27281273, 32725971, 36549504]; IL17A [PMID 27281273, 31086988, 35670047]; IL18 [PMID 17630318, 27281273]; IL1A [PMID 21818627, 23962744, 27281273, 28341207, 29103985]; IL1B [PMID 15744755, 17618502, 18406506, 18700232, 20026096, 20801209 and 17 more]; IL24 [PMID 27281273, 29703138]; IL4 [PMID 19159656, 23618096, 27281273]; IL5 [PMID 26588473, 27281273, 32725971]; IL6 [PMID 11216681, 15744755, 17301066, 17450221, 17618502, 17630318 and 40 more]; IL7 [PMID 20026096, 27281273]; KDM2A [PMID 27281273, 31551408]; LYZ [PMID 27281273, 31301536]; MMP1 [PMID 19337515, 27281273, 29731195]; MMP2 [PMID 26179980, 27281273, 29559844]; MMP9 [PMID 27281273, 29716632, 35247514]; MUC5AC [PMID 27281273, 29787794]; NFKB1 [PMID 16890772, 27281273]; NOTCH1 [PMID 27281273, 33159583]; PARP1 [PMID 27187980, 27281273, 35303175]; PDGFB [PMID 27281273, 28189646]; PTGS2 [PMID 17395887, 27281273].
UBE2E2 changes the state of PTK2 [PMID 16946128, 17680010, 19573573, 22273695, 24139157, 26989813 and 2 more]; RELA [PMID 16890772, 21665565, 27281273]; TET1 [PMID 27281273, 31551408]; TGFA [PMID 22820758, 24555532, 27281273]; TGFB1 [PMID 11216681, 15744755, 27281273]; TIMP1 [PMID 27281273, 29716632, 31743964]; TNF [PMID 8886760, 10919993, 15613243, 15744755, 16705808, 17301066 and 26 more]; TSLP [PMID 18049884, 27281273, 31743964]; VEGFA [PMID 17630318, 27281273, 29703138, 31026735].
UBE2E2 has its expression controlled by NOG [PMID 27188386].
UBE2E2 has its state changed by AQP7 [PMID 11972053, 32406909]; AQP9 [PMID 11972053, 19341753, 32406909]; AS3MT [PMID 28537708, 32406909]; CTSL [PMID 23968587, 32406909]; GSTO1 [PMID 16930657, 32406909]; PNP [PMID 12928150, 19248796, 32406909]; SLCO1B1 [PMID 16479312, 32406909].
UBE2E2 is affected by 17beta-estradiol [PMID 21185374]; Arsenic [PMID 21291286, 25304211]; N(alpha)-methyl-L-tryptophan [PMID 31054353]; aflatoxin B1 [PMID 27153756]; aristolochic acid A [PMID 33212167]; arsenite(3-) [PMID 32406909]; atrazine [PMID 22378314]; benzo[a]pyrene [PMID 19770486, 20064835, 20106945, 21632981, 21715664, 21871943]; cannabidiol [PMID 28025562]; cisplatin [PMID 19561079, 24280081]; cyclosporin A [PMID 20106945, 27989131]; dorsomorphin [PMID 27188386]; doxorubicin [PMID 29803840]; entinostat [PMID 27188386]; hydrogen peroxide [PMID 21179406]; methylmercury chloride [PMID 23179753]; nickel sulfate [PMID 22714537]; quercetin [PMID 21632981]; sodium arsenite [PMID 28589171]; sodium dodecyl sulfate [PMID 31734321]; sunitinib [PMID 31533062]; trichostatin A [PMID 26272509, 27188386]; valproic acid [PMID 23179753, 25979313, 27188386]; zinc dichloride [PMID 18947441].
UBE2E2 is in a complex with G3BP1.